phosphite:NAD+ oxidoreductase (ADP-forming)
KEGG reaction R13633

[Equation]
Phosphonic acid + AMP + NAD+ <=> ADP + NADH + H+

[Substrate-product pairs]
* ADP / AMP (RC00002)

[Enzymes]
* AMP-dependent phosphite dehydrogenase (EC 1.20.1.2)
